Reaction: L-6-Thiodihydroorotate + H2O = N-carbamoyl-L-aspartate
Not balanced or not checked.

The same reaction in each source database:
- SABIO-RK: H2O + L-6-Thiodihydroorotate = N-Carbamoyl-L-aspartate

Names: dihydroorotase
EC numbers: 3.5.2.3 (dihydroorotase)
Source identifiers: SABIO-RK 6924
MetaNetX MNXR133058
